A tailoring enzyme of natural product biosynthesis.

Organism: Acremonium egyptiacum
Cluster: ascofuranone (MIBiG BGC0001924)

Reaction 1: cyclization. Cyclization of meroterpenoid intermediate in the ascofuranone biosynthetic pathway.
  C/C(=C\Cc1c(O)c(Cl)c(C)c(C=O)c1O)CC/C=C(\C)[C@@H](O)C[C@@H]1OC1(C)C => CC(=CCc1c(O)c(Cl)c(C)c(C=O)c1O)CCC=C(C)C1C[C@H](O)C(C)(C)O1 (Converts 16-hydroxy-ilicicolin A epoxide to ascofuranol by cyclisation to form a tetrahydrofuran ring.) [intermediate]
  reaction SMARTS: [#6]1(-[#8]):[#6](-[#6]-[#6]=[#6](-[#6])-[#6]-[#6]-[#6]=[#6](-[#6])-[#6@@](/[#8])-[#6]\[#6@@]2-[#8]-[#6]-2(-[#6])-[#6]):[#6](-[#8]):[#6](-[#6]=[#8]):[#6](-[#6]):[#6]:1-[Cl]>>[#6]1(-[#8]):[#6](-[#6]-[#6]=[#6](-[#6])-[#6]-[#6]-[#6]=[#6](-[#6]2-[#8]-[#6](-[#6])(-[#6])-[#6@@](/[#8])-[#6]-2)-[#6]):[#6](-[#8]):[#6](-[#6]=[#8]):[#6](-[#6]):[#6]:1-[Cl]
  Rhea 63108, EC 5.4.99
  evidence: In vitro assay, Knock-out studies; doi:10.1073/pnas.1819254116

References: doi:10.1073/pnas.1819254116

The enzyme is AscI, Terpene cyclase (MITE MITE0000381; uniprot A0A455R4Z0, genpept BBF25321.1).